A KEGG ortholog group

[Pathways]
* ABC transporters (map02010)

[Diseases]
* Sideroblastic anemia (H00982)

[Functional classification]
* KEGG Orthology (KO) > Brite Hierarchies > Protein families: signaling and cellular processes > Transporters
* Transporters > ABC transporters, eukaryotic type > ABCB (MDR/TAP) subfamily > ABCB6, 7 subgroups

Name of this ortholog: ATP-binding cassette, subfamily B (MDR/TAP), member 7
KEGG ortholog K05662
Symbol: ABCB7, ATM

[Genes in model organisms]
* Homo sapiens (human): ABCB7
* Mus musculus (house mouse): Abcb7
* Drosophila melanogaster (fruit fly): ABCB7
* Caenorhabditis elegans (nematode): abtm-1
* Saccharomyces cerevisiae (budding yeast): ATM1
* Arabidopsis thaliana (thale cress): ABCB24, ABCB23, ABCB25
* Rattus norvegicus (rat): Abcb7
* Danio rerio (zebrafish): abcb7
* Schizosaccharomyces pombe (fission yeast): atm1
* Oryza sativa japonica (Japanese rice): 4339984

[Cross-references]
* COG: COG5265
* TC: 3.A.1.210

[References]
* Allikmets R et al. Mutation of a putative mitochondrial iron transporter gene (ABC7) in X-linked sideroblastic anemia and ataxia (XLSA/A). Hum Mol Genet 8:743-9 (1999) doi:10.1093/hmg/8.5.743
* Kispal G et al. The mitochondrial proteins Atm1p and Nfs1p are essential for biogenesis of cytosolic Fe/S proteins. EMBO J 18:3981-9 (1999) doi:10.1093/emboj/18.14.3981
